MNXR119465: reaction in the MetaNetX namespace

Reaction: H(+) + sulfite + 2-aminoprop-2-enoate = L-cysteate
Mass and charge balanced.
Compounds:
- H(+) (MNXM1; mnx:PROTON), H, charge 1, SMILES [H+]
- sulfite (MNXM726339; chebi:17359), O3S, charge -2, SMILES O=S([O-])[O-]
- 2-aminoprop-2-enoate (MNXM734499; chebi:76565), C3H5NO2, charge 0, SMILES C=C([NH3+])C(=O)[O-]
- L-cysteate (MNXM713; chebi:58090), C3H6NO5S, charge -1, SMILES [NH3+][C@@H](CS(=O)(=O)[O-])C(=O)[O-]

The same reaction in each source database:
- MetaCyc RXN-15583: L-cysteate = sulfite + 2-aminoprop-2-enoate + H+
- Rhea 43028: D-cysteate = 2-aminoprop-2-enoate + sulfite + H(+)
- ModelSEED rxn46747: L-Cysteate = Sulfite + Dehydroalanine
